One lipid class (a kind of Ceramides and derivatives), from SwissLipids.
SMILES: *[C@@H](O)[C@@H](NC(*)=O)COC(*)=O

Together, these records describe 1-O-acylceramide.